Type: protein
Organism: Homo sapiens

Targets:
[this protein] up-regulates Autophagy (phenotype) (indirect). PMID 22653340
[this protein] up-regulates the quantity of ATG5 by binding. PMID 20417604
[this protein] destabilizes GABARAP by binding. PMID 24668264
[this protein] destabilizes DVL3 by relocalization. PMID 27008544

Regulator: WDFY3
Identifier: Q8IZQ1
Protein name: WD repeat and FYVE domain-containing protein 3